# G13128 + Phosphatidylethanolamine <=> G00148 + 1,2-Diacyl-sn-glycerol
KEGG reaction R12351

[Equation]
G13128 + Phosphatidylethanolamine <=> G00148 + 1,2-Diacyl-sn-glycerol

[Compounds]
* Phosphatidylethanolamine (C00350, C7H12NO8PR2)
* 1,2-Diacyl-sn-glycerol (C00641, C5H6O5R2)

[Pathways]
* Glycosylphosphatidylinositol (GPI)-anchor biosynthesis (map00563)
* Metabolic pathways (map01100)

[Modules]
* GPI-anchor biosynthesis, core oligosaccharide (M00065)

[Enzymes]
* (EC 2.7.-.-)

[Orthologs]
* GPI ethanolamine phosphate transferase 1 (PIGN, K05285): human PIGN; budding yeast MCD4; Arabidopsis AT3G01380
